Organism: Xanthomonas campestris pv. campestris (strain 8004)

Sub-pathway: lipid IV(A) from (3R)-3-hydroxytetradecanoyl-[acyl-carrier-protein] and UDP-N-acetyl-alpha-D-glucosamine
Step 1 of 6: Acyl-[acyl-carrier-protein]--UDP-N-acetylglucosamine O-acyltransferase, gene lpxA (XC_2877), UniProt Q4USP8, EC 2.3.1.129
  a (3R)-hydroxyacyl-[ACP] + UDP-N-acetyl-alpha-D-glucosamine = a UDP-3-O-[(3R)-3-hydroxyacyl]-N-acetyl-alpha-D-glucosamine + holo-[ACP] [RHEA:67812]
  Location: Cytoplasm
  Evidence for the pathway: by sequence model
Step 2 of 6: UDP-3-O-acyl-N-acetylglucosamine deacetylase, gene lpxC (XC_3504), UniProt Q4UQX6, EC 3.5.1.108
  a UDP-3-O-[(3R)-3-hydroxyacyl]-N-acetyl-alpha-D-glucosamine + H2O = a UDP-3-O-[(3R)-3-hydroxyacyl]-alpha-D-glucosamine + acetate [RHEA:67816]
  Cofactors: Zn(2+)
  Evidence for the pathway: by sequence model
Step 4 of 6: UDP-2,3-diacylglucosamine hydrolase, gene lpxH (XC_3278), UniProt Q4URK1, EC 3.6.1.54
  UDP-2-N,3-O-bis[(3R)-3-hydroxytetradecanoyl]-alpha-D-glucosamine + H2O = 2-N,3-O-bis[(3R)-3-hydroxytetradecanoyl]-alpha-D-glucosaminyl 1-phosphate + UMP + 2 H(+) [RHEA:25213]
  Cofactors: Mn(2+)
  Location: Cell inner membrane; Peripheral membrane protein; Cytoplasmic side
  Evidence for the pathway: by sequence model
Step 6 of 6: Tetraacyldisaccharide 4'-kinase, gene lpxK (XC_1996), UniProt Q4UV64, EC 2.7.1.130
  a lipid A disaccharide + ATP = a lipid IVA + ADP + H(+) [RHEA:67840]
  Evidence for the pathway: by sequence model

Pathway: lipid IV(A) biosynthesis (glycolipid biosynthesis) in Xanthomonas campestris pv. campestris (strain 8004).
